MNXR132147: alpha-N-acetylgalactosaminidase

Reaction: N-acetyl-D-galactosamine + 4-nitrophenol = p-Nitrophenyl-N-acetyl-alpha-D-galactosaminide + H2O
Not balanced or not checked.
Compounds:
- N-acetyl-D-galactosamine (MNXM1105933; chebi:28037), C8H15NO6, charge 0, SMILES CC(=O)N[C@H]1C(O)O[C@H](CO)[C@H](O)[C@@H]1O
- 4-nitrophenol (MNXM526; chebi:57917), C6H4NO3, charge -1, SMILES O=[N+]([O-])C1=CC=C([O-])C=C1
- p-Nitrophenyl-N-acetyl-alpha-D-galactosaminide (MNXM168797; sabiorkM:29006)
- H2O (WATER; mnx:WATER), H2O, charge 0, SMILES [H]O[H]
EC numbers: 3.2.1.49 (alpha-N-acetylgalactosaminidase)

The same reaction in each source database:
- SABIO-RK 13576: H2O + p-Nitrophenyl-N-acetyl-alpha-D-galactosaminide = N-Acetylgalactosamine + p-Nitrophenol
